Relations of Homo sapiens PAPSS2 in KEGG, through Pathway Commons
Pathway Commons derived these pairs by rule from the database's reactions. Any PMIDs belong to those reactions, and may not test the pair.

PAPSS2 catalyses a step that follows the step catalysed by AACS; AARS2; AK3; ARSA [PMID 9668121]; CARNS1; CARS2; DARS1; FARSA; GARS1; HARS2; IARS1; IARS2; KARS1; LARS2; NARS1; NUDT12; PARS2; RARS1; RARS2; SARS1; SARS2; STS [PMID 1606923, 2668275, 2969800, 6957717, 9668121, 10049998 and 3 more]; TARS2; VARS1; WARS2.
PAPSS2 catalyses a step that follows the step catalysed by YARS2.
PAPSS2 catalyses a step that precedes the step catalysed by CARNS1; STS; SULT2A1 [PMID 1588921, 2268288, 6950087, 7589785, 7678732, 7779757 and 23 more].